Growth curve and metabolic pathway of branched chain amino acid biosynthesis of S
Novel Strategy for Non-Targeted Isotope-Assisted Metabolomics by Means of Metabolic Turnover and Multivariate Analysis. Yasumune Nakayama, et al. Metabolites. 2014 Sep;4(3):722-739. PMC4192689, Figure 6

Growth curve and metabolic pathway of branched chain amino acid biosynthesis of S. cerevisiae. (a) Growth curve of each sample. The horizontal axis indicates the sampling time, and the vertical axis indicates the cell density on a logarithmic scale. The black, dotted, and gray lines indicate BY4742 under synthetic dextrose (SD) medium with amino acid supplement, X2180 under SD medium with amino acid supplement, and X2180 under SD medium without amino acid supplement, respectively; (b) Metabolic pathway of valine, leucine, and isoleucine in S. cerevisiae (29). Capital letters indicate the corresponding enzymes for the reactions. Dotted lines indicate feedback inhibition by leucine.

Possible Homo sapiens genes, matched automatically to the figure's text: CD7, PRRC2A, DDX39B
